Pathway figure: The protective role of IL-37 in RA: Increased proinflammatory mediators in the joints of RA patients stimulate IL-37 secretion from leucocytes via the NFKB pathway
Paper: The role of IL-37 and IL-38 in rheumatoid arthritis, the potential clinical applications in precision medicine. Haifeng Zhang, et al. Front Immunol. 2025;16(NA). PMC12328313, F1
Possible Homo sapiens genes, matched automatically to the figure's text: STAT1, STAT3, TNF

Caption: (A) The protective role of IL-37 in RA: Increased proinflammatory mediators in the joints of RA patients stimulate IL-37 secretion from leucocytes via the NF-κB pathway. IL-37 subsequently promotes the polarisation of M2 macrophages while inhibiting M1 macrophages. This anti-inflammatory response reduces proinflammatory cytokine levels and pyroptosis in joint cells, ultimately leading to a decreased DAS28 score. This effect can be further enhanced by the addition of disease-modifying antirheumatic drugs. (B) The protective role of IL-38 in RA. Increased proinflammatory mediators in the joints of RA patients stimulate IL-38 secretion from leucocytes via STAT1, STAT3, p38 MAPK, ERK1/2, and NF-κB. IL-38 subsequently promotes the proliferation of Treg and NK cells, followed by the polarisation of M2 macrophages and inhibition of M1 macrophages. Consequently, anti-inflammatory response reduces proinflammatory cytokine levels in joint tissues, ultimately leading to a decreased DAS28 score. The effect can be further enhanced by the addition of disease-modifying antirheumatic drugs. These clinical manifestations could also be improved with exogenous IL-37 or IL-38 in vivo, suggesting their potential as promising therapeutic targets
